EC 3.2.1.172: unsaturated rhamnogalacturonyl hydrolase (BRENDA)
MetaCyc pathways: rhamnogalacturonan type I degradation II (bacteria)

Protein in Bacillus subtilis: yteR (O34559) [Itoh 2006a, Zhang 2005]; yesR (O31521), yteR (O34559) [Itoh 2006b, Silva 2016]
Reaction and mechanism in Bacillus subtilis: 2-O-(4-deoxy-beta-L-threo-hex-4-enopyranuronosyl)-alpha-L-rhamnopyranose + H2O = 5-dehydro-4-deoxy-D-glucuronate + L-rhamnopyranose (mode of action and site of action, overview. In the active site of YesR Asp135 is most likely functioning as proton donor) [Silva 2016]; 2-O-(4-deoxy-beta-L-threo-hex-4-enopyranuronosyl)-alpha-L-rhamnopyranose + H2O = 5-dehydro-4-deoxy-D-glucuronate + L-rhamnopyranose (mode of action and site of action, overview. In the active site of YteR Asp143 is most likely functioning as proton donor) [Silva 2016]
Natural substrates and products in Bacillus subtilis: 2-O-(4-deoxy-beta-L-threo-hex-4-enopyranuronosyl)-alpha-L-rhamnopyranose + H2O -> 4-deoxy-alpha-L-threo-hex-4-enopyranuronate + L-rhamnopyranose (the enzyme is involved in the degradation of the rhamnogalacturonan I main chain in Bacillus subtilis) [Itoh 2006b]; 2-O-(4-deoxy-beta-L-threo-hex-4-enopyranuronosyl)-alpha-L-rhamnopyranose + H2O -> 5-dehydro-4-deoxy-D-glucuronate + L-rhamnopyranose [Silva 2016]; rhamnogalacturonan I + H2O -> beta-L-rhamnose + ? (RGI, degrading enzymes are active on the RGI backbone of pectin and are thus strictly specific for cleaving bonds in the repetitive [(1->2)-alpha-L-Rhap-(1->4)-alpha-D-GalpA-(1->2)] structure) [Silva 2016]
Substrates and products in Bacillus subtilis: 2-O-(4-deoxy-beta-L-threo-hex-4-enopyranuronosyl)-alpha-L-rhamnopyranose + H2O -> 4-deoxy-alpha-L-threo-hex-4-enopyranuronate + alpha-L-rhamnopyranose (postulation of the enzyme reaction mechanism: YteR triggers the hydration of vinyl ether group in 4-deoxy-beta-L-threo-hex-4-enopyranuronose (DELTAGalA), but not of glycoside bond, by using Asp143 as a general acid and base catalyst. Asp143 donates proton to the double bond of 4-deoxy-beta-L-threo-hex-4-enopyranuronose as an acid catalyst and also deprotonates a water molecule as a base catalyst. Deprotonated water molecule attacks the C5 atom of 4-deoxy-beta-L-threo-hex-4-enopyranuronose) [Itoh 2006a]; 2-O-(4-deoxy-beta-L-threo-hex-4-enopyranuronosyl)-alpha-L-rhamnopyranose + H2O -> 4-deoxy-alpha-L-threo-hex-4-enopyranuronate + L-rhamnopyranose [Itoh 2006b]; 2-O-(4-deoxy-beta-L-threo-hex-4-enopyranuronosyl)-alpha-L-rhamnopyranose + H2O -> 4-deoxy-alpha-L-threo-hex-4-enopyranuronate + alpha-L-rhamnopyranose [Itoh 2006b]; no activity with: DELTAGlcA-GalNAc, DELTAGlcA-GlcNAc, and DELTAGalA-(GalA)n [Itoh 2006b]; URGH is active only on RGI oligomers with alpha-DELTA4,5-unsaturated-GalpA (i.e. 2-O-(4-deoxy-beta-L-threo-hex-4-enopyra-nuronosyl)) at the non-reducing end. The URGH activity catalyses the cleavage of the alpha-(1->2) glycosidic bond between the DELTA4,5-unsaturated-GalpA and L-Rhap releasing single unsaturated DELTAGalpA (5-dehydro-4-deoxy-D-galacturonate) [Silva 2016]; rhamnogalacturonan I + H2O -> L-rhamnose + ? [Silva 2016]
KM in Bacillus subtilis: 0.1 mM for 2-O-(4-deoxy-beta-L-threo-hex-4-enopyranuronosyl)-alpha-L-rhamnopyranose (30°C, pH 4.0) [Itoh 2006b]; 0.719 mM for 2-O-(4-deoxy-beta-L-threo-hex-4-enopyranuronosyl)-alpha-L-rhamnopyranose (30°C, pH 6.0) [Itoh 2006b]; 0.1 mM for 2-O-(4-deoxy-beta-L-threo-hex-4-enopyranuronosyl)-alpha-L-rhamnopyranose (pH 4.0, 30°C) [Silva 2016]; 0.719 mM for 2-O-(4-deoxy-beta-L-threo-hex-4-enopyranuronosyl)-alpha-L-rhamnopyranose (pH 6.0, 30°C) [Silva 2016]
kcat in Bacillus subtilis: 0.28 s-1 for 2-O-(4-deoxy-beta-L-threo-hex-4-enopyranuronosyl)-alpha-L-rhamnopyranose (30°C, pH 4.0) [Itoh 2006b]; 13.9 s-1 for 2-O-(4-deoxy-beta-L-threo-hex-4-enopyranuronosyl)-alpha-L-rhamnopyranose (30°C, pH 6.0) [Itoh 2006b]
kcat/KM in Bacillus subtilis: 2.8 mM-1 s-1 for 2-O-(4-deoxy-beta-L-threo-hex-4-enopyranuronosyl)-alpha-L-rhamnopyranose (30°C, pH 4.0) [Itoh 2006b]; 19.3 mM-1 s-1 for 2-O-(4-deoxy-beta-L-threo-hex-4-enopyranuronosyl)-alpha-L-rhamnopyranose (30°C, pH 6.0) [Itoh 2006b]
Function in Bacillus subtilis: evolution (phylogenetic and structural traits of RGI hydrolases, overview. The enzyme belongs to the glycosyl hydrolase family 105, GH105. Enzyme URGH from GH105 has a alpha/alpha double toroid structure with six-a-hairpins arranged in a double helical barrel) [Silva 2016]; evolution (phylogenetic and structural traits of RGI hydrolases, overview. The enzyme belongs to the glycosyl hydrolase family 105, GH105. The URGH from GH105 has a alpha/alpha double toroid structure with six-a-hairpins arranged in a double helical barrel) [Silva 2016]; in the active site of YesR Asp135 is most likely functioning as proton donor [Silva 2016]; in the active site of YteR Asp143 is most likely functioning as proton donor. Residues Asp88 and Tyr41 may modulate the pKa of Asp143 in YteR thereby inducing the lower pH optimum of this enzyme [Silva 2016]
Variants in Bacillus subtilis: D143N (inactive mutant enzyme) [Itoh 2006a]
Subunits in Bacillus subtilis: monomer (1 * 43000, SDS-PAGE) [Itoh 2006b]; monomer (1 * 39000, SDS-PAGE) [Itoh 2006b]; x * 43000 [Silva 2016]; x * 39000 [Silva 2016]; enzyme URGH from GH105 has a alpha/alpha double toroid structure with six-a-hairpins arranged in a double helical barrel [Silva 2016]; enzyme URGH from GH105 has a alpha/alpha double toroid structure with six-alpha-hairpins arranged in a double helical barrel, overview [Silva 2016]
Molecular weight in Bacillus subtilis: 39000 Da (gel filtration) [Itoh 2006b]; 43000 Da (gel filtration) [Itoh 2006b]
pH optimum in Bacillus subtilis: 4 [Itoh 2006b, Silva 2016]; 6 [Itoh 2006b, Silva 2016]; residues Asp88 and Tyr41 may modulate the pKa of Asp143 in YteR thereby inducing the lower pH optimum of this enzyme [Silva 2016]
pH range in Bacillus subtilis: 4.8-7.2 (pH 4.8: about 40% of maximal activity, pH 7.2: about 55% of maximal activity) [Itoh 2006b]
Temperature optimum in Bacillus subtilis: 30 °C (assay at) [Itoh 2006b]; 50 °C [Silva 2016]
pI in Bacillus subtilis: 4.9 [Silva 2016]; 5.9 [Silva 2016]
Thermal stability in Bacillus subtilis: 50 °C (stable below) [Itoh 2006b]
Crystal structure in Bacillus subtilis: hanging drop vapor diffusion method, structure of D143N in complex with unsaturated rhamnogalacturonan disaccharide substrate 2-O-(4-deoxy-beta-L-threo-hex-4-enopyranuronosyl)-alpha-L-rhamnopyranose is determined at 1.9 A resolution by X-ray crystallography [Itoh 2006a]; hanging drop vapor diffusion method, crystal structure of YteR complexed with unsaturated chondroitin disaccharide (substrate of bacterial unsaturated glucuronyl hydrolase). The substrate is sterically hindered with the active pocket of YteR. The protruding loop of YteR prevents the UGL substrate from being bound effectively [Itoh 2006b]; vapor diffusion hanging drop method, crystal structure is determined at 1.60 A by the multiwavelength anomalous dispersion method [Zhang 2005]
Cloning in Bacillus subtilis: expression in Escherichia coli [Itoh 2006b, Zhang 2005]; phylogenetic analysis [Silva 2016]
Purification in Bacillus subtilis: recombinant enzyme from Escherichia coli [Itoh 2006b]
Names used in Bacillus subtilis: YteR [Itoh 2006a, Itoh 2006b, Zhang 2005, Silva 2016]; YesR [Itoh 2006b, Silva 2016]; RGI hydrolase [Silva 2016]; URGH [Silva 2016]

Protein in Clostridium acetobutylicum: CA_C0359 (Q97M41) [Germane 2015]
Natural substrates and products in Clostridium acetobutylicum: 2-O-(4-deoxy-beta-L-threo-hex-4-enopyranuronosyl)-alpha-L-rhamnopyranose + H2O -> 4-deoxy-alpha-L-threo-hex-4-enopyranuronate + alpha-L-rhamnopyranose [Germane 2015]
Substrates and products in Clostridium acetobutylicum: the degradation of the polygalacturonan (PGA) and rhamnogalacturonan-I (RG-I) backbones of pectin. In both instances the unsaturated GalA may spontaneously open to 4-deoxy-L-threo-5-hexosulose-uronate, reaction pathways, overview. The suggested mechanism for both families, the unsaturated rhamnogalacturonyl hydrolase (EC 3.2.1.172) and the unsaturated glucuronyl hydrolase (EC 3.2.1.179), requires hydration at the C=C bond of the unsaturated sugar, resulting in glycosidic cleavage. Substrate specificity in the GH105 family correlates with the loops surrounding the active site [Germane 2015]
Function in Clostridium acetobutylicum: evolution (Clostridium acetobutylicum ATCC 824 gene CA_C0359 encodes a putative unsaturated rhamnogalacturonyl hydrolase (URH) with distant amino-acid sequence homology to YteR of Bacillus subtilis strain 168. YteR, like other URHs, has core structural homology to unsaturated glucuronyl hydrolases, but hydrolyzes the unsaturated disaccharide derivative of rhamnogalacturonan I. There is a conserved aspartic acid residue in both structures, which has been shown to be important for hydration of the C=C bond during the release of unsaturated galacturonic acid by YteR. A surface electrostatic potential comparison of CA_C0359 and proteins from CAZy families GH88 and GH105 reveals the make-up of the active site to be a combination of the unsaturated rhamnogalacturonyl hydrolase (EC 3.2.1.172) and the unsaturated glucuronyl hydrolase (EC 3.2.1.179) from Bacillus subtilis strain 168. Structural and electrostatic comparisons suggest that the enzyme may have a slightly different substrate specificity from that of YteR) [Germane 2015]; substrate-bound enzyme structure modeling, overview [Germane 2015]
Expression in Clostridium acetobutylicum: up-regulated (the enzyme expression is induced threefold and sixfold during growth on pectin and polygalacturonic acid, respectively, when compared with growth on glucose) [Germane 2015]
Source tissue in Clostridium acetobutylicum: the enzyme expression is induced threefold and sixfold during growth on pectin and polygalacturonic acid, respectively, when compared with growth on glucose [Germane 2015]
Subunits in Clostridium acetobutylicum: the protein adopts a six-(alpha/alpha)-hairpin barrel fold with a small two-stranded beta-sheet and helix overlaying the end of the barrel near the active pocket. The CA_C0359 structure closely adopts the fold of family GH105 proteins [Germane 2015]
Crystal structure in Clostridium acetobutylicum: partially purified recombinnat enzyme, hanging-drop vapor-diffusion method, mixing 0.002 ml 7.5 mg/ml protein solution with 0.002 ml reservoir solution consisting of 0.1 M Tris, pH 7.75, 16% w/v PEG 4000, 21°C, X-ray diffraction structure determination and analysis at 1.6 A resolution, modelling [Germane 2015]
Cloning in Clostridium acetobutylicum: gene CA_C0359, recombinant expression of the intein-fused enzyme in Escherichia coli strain BL21(DE3), subcloning in Escherichia coli TOP10, transcriptional analysis using quantitative PCR [Germane 2015]
Purification in Clostridium acetobutylicum: recombinant enzyme from Escherichia coli strain BL21(DE3) by ultrafiltration and gel filtration [Germane 2015]
Names used in Clostridium acetobutylicum: CA_C0359 [Germane 2015]; cf. EC 3.2.1.179 [Germane 2015]; unsaturated rhamnogalacturonyl hydrolase [Germane 2015]; URH [Germane 2015]

Protein in Bacillus subtilis 168: yteR (O34559) [Itoh 2006a]; yesR (O31521), yteR (O34559) [Itoh 2006b]
Natural substrates and products in Bacillus subtilis 168: 2-O-(4-deoxy-beta-L-threo-hex-4-enopyranuronosyl)-alpha-L-rhamnopyranose + H2O -> 4-deoxy-alpha-L-threo-hex-4-enopyranuronate + L-rhamnopyranose (the enzyme is involved in the degradation of the rhamnogalacturonan I main chain in Bacillus subtilis) [Itoh 2006b]
Substrates and products in Bacillus subtilis 168: 2-O-(4-deoxy-beta-L-threo-hex-4-enopyranuronosyl)-alpha-L-rhamnopyranose + H2O -> 4-deoxy-alpha-L-threo-hex-4-enopyranuronate + alpha-L-rhamnopyranose (postulation of the enzyme reaction mechanism: YteR triggers the hydration of vinyl ether group in 4-deoxy-beta-L-threo-hex-4-enopyranuronose (DELTAGalA), but not of glycoside bond, by using Asp143 as a general acid and base catalyst. Asp143 donates proton to the double bond of 4-deoxy-beta-L-threo-hex-4-enopyranuronose as an acid catalyst and also deprotonates a water molecule as a base catalyst. Deprotonated water molecule attacks the C5 atom of 4-deoxy-beta-L-threo-hex-4-enopyranuronose) [Itoh 2006a]; 2-O-(4-deoxy-beta-L-threo-hex-4-enopyranuronosyl)-alpha-L-rhamnopyranose + H2O -> 4-deoxy-alpha-L-threo-hex-4-enopyranuronate + L-rhamnopyranose [Itoh 2006b]; 2-O-(4-deoxy-beta-L-threo-hex-4-enopyranuronosyl)-alpha-L-rhamnopyranose + H2O -> 4-deoxy-alpha-L-threo-hex-4-enopyranuronate + alpha-L-rhamnopyranose [Itoh 2006b]; no activity with: DELTAGlcA-GalNAc, DELTAGlcA-GlcNAc, and DELTAGalA-(GalA)n [Itoh 2006b]

References:
[Itoh 2006a] Itoh, T.; Ochiai, A.; Mikami, B.; Hashimoto, W.; Murata, K. Structure of unsaturated rhamnogalacturonyl hydrolase complexed with substrate (2006), Biochem. Biophys. Res. Commun., 347, 1021-1029.
[Itoh 2006b] Itoh, T.; Ochiai, A.; Mikami, B.; Hashimoto, W.; Murata, K. A novel glycoside hydrolase family 105: the structure of family 105 unsaturated rhamnogalacturonyl hydrolase complexed with a disaccharide in comparison with family 88 enzyme complexed with the disaccharide (2006), J. Mol. Biol., 360, 573-585.
[Zhang 2005] Zhang, R.; Minh, T.; Lezondra, L.; Korolev, S.; Moy, S.F.; Collart, F.; Joachimiak, A. 1.6 A crystal structure of YteR protein from Bacillus subtilis, a predicted lyase (2005), Proteins, 60, 561-565.
[Germane 2015] Germane, K.L.; Servinsky, M.D.; Gerlach, E.S.; Sund, C.J.; Hurley, M.M. Structural analysis of Clostridium acetobutylicum ATCC 824 glycoside hydrolase from CAZy family GH105 (2015), Acta Crystallogr. Sect. F, 71, 1100-1108 .
[Silva 2016] Silva, I.R.; Jers, C.; Meyer, A.S.; Mikkelsen, J.D. Rhamnogalacturonan I modifying enzymes an update (2016), New Biotechnol., 33, 41-54 .